Reaction: NADP+ + FADD <-> Enzyme-ligand complex (SABIO-RK)

Homo sapiens: [methionine synthase] reductase (EC 1.16.1.8), MTRR (Q9UBK8). Source: Mechanism of coenzyme binding to human methionine synthase reductase revealed through the crystal structure of the FNR-like module and isothermal titration calorimetry (PMID 17892308).
  FADD + NADP+ => Enzyme-ligand complex